LKB1 acts as a critical gatekeeper of ovarian primordial follicle pool
LKB1 acts as a critical gatekeeper of ovarian primordial follicle pool. Zong-Zhe Jiang, et al. Oncotarget. 2016 Feb 2;7(5):5738-5753. PMC4868718, Figure 12

In normal mice (Lkb1fl/fl) ovaries, only a limited number of primordial follicles are recruited into the growing follicle pool. When we deleted Lkb1 from primordial follicle oocytes (Lkb1fl/fl;Gdf9-Cre), excessive primordial follicles were activated with elevated mTORC signaling pathway, resulting in defective follicular development. After rapamycin treatment, overactivation of primordial follicles in Lkb1fl/fl;Gdf9-Cre mice could be rescued to be the normal level. Additionally, when we deleted LKB1 from oocytes in the primary follicle stage (Lkb1fl/fl;Zp3-Cre) to avoid overactivation, no defects were observed in the following follicular develop.
